Organism: Homo sapiens
Source: DisGeNet, disease

Members (3):
1. CYP1B1, MYOC, OPTN

Category: GLAUCOMA, PRIMARY OPEN ANGLE, ADULT-ONSET (disorder)